EC 1.8.3.4: methanethiol oxidase

Other names: methylmercaptan oxidase
Class: Oxidoreductases (EC 1.-.-.-) > Acting on a sulfur group of donors (EC 1.8.-.-) > With oxygen as acceptor (EC 1.8.3.-)
Reaction catalysed:
- methanethiol + O2 + H2O = hydrogen sulfide + formaldehyde + H2O2 + H(+)
Rhea reactions: methanethiol + O2 + H2O = hydrogen sulfide + formaldehyde + H2O2 + H(+) (RHEA:11812)
Cofactors recorded on its proteins: Cu cation (1)
Pathways recorded on its proteins:
- Organosulfur degradation (11)

Swiss-Prot proteins (11 in 10 organisms):
- Bos taurus (Bovine): SELENBP1 (Q2KJ32)
- Danio rerio (Zebrafish) (Brachydanio rerio): selenbp1 (Q6PHD9)
- Homo sapiens (Human): SELENBP1 (Q13228)
- Hyphomicrobium sp: mtoX (A0A291P0C1)
- Mus musculus (Mouse): Selenbp1 (P17563)
- Pongo abelii (Sumatran orangutan) (Pongo pygmaeus abelii): SELENBP1 (Q5RF48)
- Rattus norvegicus (Rat): Selenbp1 (Q8VIF7)
- Ruegeria pomeroyi (strain ATCC 700808 / DSM 15171 / DSS-3) (Silicibacter pomeroyi): mtoX (Q5LKW0)
- Xenopus laevis (African clawed frog): selenbp1-a (Q52KZ7), selenbp1-b (Q6DCH7)
- Xenopus tropicalis (Western clawed frog) (Silurana tropicalis): selenbp1 (Q569D5)
